# UBL4A
Organism: Homo sapiens
Identifier: P11441
Protein name: Ubiquitin-like protein 4A

Regulation collected from pathway and interaction resources:
MAP3K3 (Mitogen-activated protein kinase kinase kinase 3) acts on UBL4A [PhosphoPoint, SPIKE; PMID 14743216, 17145710]
USP13 (Ubiquitin carboxyl-terminal hydrolase 13) activates UBL4A [HINT, SIGNOR; PMID 19615732, 24424410]
AMFR (E3 ubiquitin-protein ligase AMFR) inhibits UBL4A [SIGNOR; PMID 24424410]
Deubiquitination at Lys48 by USP13 [SIGNOR; PMID 24424410]
Polyubiquitination at Lys48 by AMFR [SIGNOR; PMID 24424410]
Binding partners, no direction known: BAG6 [HINT, Lit-BM-17; PMID 19615732, 23246001, 25535373, 25713138, 26496610, 33961781, 34887561, 35271311, 20676083, 21636303, 24581120, 24981174]; SGTB [HINT, HuRI, IntAct; PMID 26496610, 32296183]; TRAF4 [HuRI, IntAct; PMID 25416956, 32296183]

Intercellular roles and location: intracellular